Reaction: 2-Oxoglutarate + 4-Hydroxybutanoate <-> Succinate semialdehyde + (R)-2-Hydroxyglutarate (SABIO-RK)
MetaNetX Reaction: MNXR118607
Rhea Reaction: 24734
MetaCyc Reaction: RXN-14300

Mus musculus: hydroxyacid-oxoacid transhydrogenase (EC 1.1.99.24), Adhfe1 (Q8R0N6). Source: Identification of the gene encoding hydroxyacid-oxoacid transhydrogenase, an enzyme that metabolizes 4-hydroxybutyrate (PMID 16616524).
  - 2-Oxoglutarate + 4-Hydroxybutanoate => Succinate semialdehyde + (R)-2-Hydroxyglutarate; tissue liver; recombinant; pH 7.1, 30 °C; Km(4-Hydroxybutanoate) 6.7e-05 ± 1.2e-05 M, Km(2-Oxoglutarate) 7.7e-05 ± 9e-06 M, concentration(2-Oxoglutarate) 0 to 0.0002 M, concentration(4-Hydroxybutanoate) 0 to 0.0001 M
Rattus norvegicus: hydroxyacid-oxoacid transhydrogenase (EC 1.1.99.24), Adhfe1 (Q4QQW3). Source: Identification of the gene encoding hydroxyacid-oxoacid transhydrogenase, an enzyme that metabolizes 4-hydroxybutyrate (PMID 16616524).
  - 2-Oxoglutarate + 4-Hydroxybutanoate => Succinate semialdehyde + (R)-2-Hydroxyglutarate; tissue liver; pH 7.1, 30 °C; concentration(4-Hydroxybutanoate) 0 to 0.0002 M, Km(4-Hydroxybutanoate) 6e-05 ± 6e-06 M, Km(2-Oxoglutarate) 8.5e-05 ± 7e-06 M, concentration(2-Oxoglutarate) 0 to 0.0002 M
  - (R)-2-Hydroxyglutarate + Succinate semialdehyde => 2-Oxoglutarate + 4-Hydroxybutanoate; tissue liver; pH 7.1, 30 °C; concentration((R)-2-Hydroxyglutarate) 0 to 0.0004 M, concentration(Succinate semialdehyde) 0 to 2.5e-05 M, Km((R)-2-Hydroxyglutarate) 0.0045 M, Km(Succinate semialdehyde) 0 to 1e-05 M
  - 4-Hydroxybutanoate + 2-Oxoglutarate => Succinate semialdehyde + (R)-2-Hydroxyglutarate; tissue liver; inhibited by Phenanthroline; IC50(Phenanthroline) 0.00075 M, concentration(2-Oxoglutarate) 0.0002 M, concentration(4-Hydroxybutanoate) 0.0002 M
  - 4-Hydroxybutanoate + 2-Oxoglutarate => Succinate semialdehyde + (R)-2-Hydroxyglutarate; tissue liver; inhibited by Cyanide; concentration(4-Hydroxybutanoate) 0.0002 M, concentration(2-Oxoglutarate) 0.0002 M, IC50(Cyanide) 7.5e-05 M
Rattus norvegicus: hydroxyacid-oxoacid transhydrogenase (EC 1.1.99.24), Adhfe1 (Q4QQW3). Source: Isolation and characterization of a hydroxyacid-oxoacid transhydrogenase from rat kidney mitochondria (PMID 3182820).
  - 2-Oxoglutarate + 4-Hydroxybutanoate => Succinate semialdehyde + (R)-2-Hydroxyglutarate; tissue kidney; rate law Michaelis-Menten; pH 7, 37 °C; concentration(2-Oxoglutarate) 0 to 0.005 M, Vmax 8.55e-07 mol s^-1 g^-1, Km(2-Oxoglutarate) 1.8e-05 M, concentration(4-Hydroxybutanoate) 0.005 M
  - (R)-2-Hydroxyglutarate + Succinate semialdehyde => 2-Oxoglutarate + 4-Hydroxybutanoate; tissue kidney; rate law Michaelis-Menten; pH 7, 37 °C; Km((R)-2-Hydroxyglutarate) 0.00042 M, concentration((R)-2-Hydroxyglutarate) 0 to 0.005 M, concentration(Succinate semialdehyde) 0.0005 M
  - 2-Oxoglutarate + 4-Hydroxybutanoate => (R)-2-Hydroxyglutarate + Succinate semialdehyde; tissue kidney; rate law Michaelis-Menten; pH 7, 37 °C; Vmax 8.55e-07 mol s^-1 g^-1, concentration(2-Oxoglutarate) 0.005 M, concentration(4-Hydroxybutanoate) 0 to 0.005 M, Km(4-Hydroxybutanoate) 0.0003 M
  - (R)-2-Hydroxyglutarate + Succinate semialdehyde => 2-Oxoglutarate + 4-Hydroxybutanoate; tissue kidney; rate law Michaelis-Menten; pH 7, 37 °C; concentration((R)-2-Hydroxyglutarate) 0.005 M, Km(Succinate semialdehyde) 4.6e-06 M, concentration(Succinate semialdehyde) 0 to 0.0005 M